Relations of Homo sapiens TNFRSF21 in Comparative Toxicogenomics Database, through Pathway Commons
This database curates links between chemicals and genes. Its gene-to-gene pairs are inferred by rule, often only because both genes are linked to the same chemical, so the cited papers may not show a direct effect.

TNFRSF21 changes the state of STAT3 [PMID 22027265].
TNFRSF21 has its expression controlled by ESR2 [PMID 19059307, 20404318]; NOG [PMID 27188386]; PPARA [PMID 19710929, 20110263]; TNF.
TNFRSF21 is affected by 17beta-estradiol [PMID 17404688, 19167446, 19619570, 20404318, 20660070, 23373633 and 2 more]; 2,2',4,4'-Tetrabromodiphenyl ether [PMID 27291303, 27589474]; 2,3,7,8-tetrachlorodibenzodioxine [PMID 19619570, 19770486, 19933214, 20959002, 21215274, 21570461 and 4 more]; 2-palmitoylglycerol [PMID 37199045]; Archazolid B [PMID 25218289]; Arsenic Trioxide [PMID 17530438, 27430728]; Butylparaben [PMID 24481588]; CGP 52608 [PMID 28238834]; Enterolactone [PMID 19167446]; FR900359 [PMID 37730182]; N-Nitrosopyrrolidine [PMID 32234424]; N-nitrosodiethylamine [PMID 21527772, 24535843]; Resveratrol [PMID 19167446]; Rosiglitazone [PMID 25572481]; T-2 toxin [PMID 34581912]; acrylamide [PMID 32763439]; aflatoxin B1 [PMID 22100608, 25378103, 27153756]; all-trans-retinoic acid [PMID 33167477]; benzo[a]pyrene [PMID 19770486, 21569818, 22316170, 26238291, 27901495, 32234424 and 1 more]; benzo[a]pyrene diol epoxide I [PMID 19150397]; benzoates [PMID 29472718]; biochanin A [PMID 12111696]; bis(2-ethylhexyl) phthalate [PMID 31163220]; bisphenol A [PMID 26063408, 29275510, 34947998, 35192832]; cadmium atom [PMID 22562489].
TNFRSF21 is affected by caffeine [PMID 35688186]; calcitriol [PMID 16002434]; carbamazepine [PMID 25979313]; cinnamaldehyde [PMID 19524605]; cisplatin [PMID 27392435]; cobalt dichloride [PMID 19320972, 23052192]; copper(II) sulfate [PMID 19549813]; coumestrol [PMID 19167446]; crocidolite asbestos [PMID 29626692]; curcumin [PMID 27430728]; cyclosporin A [PMID 25562108, 25596134, 27989131]; dicrotophos [PMID 28302478]; dioxygen [PMID 25596134]; dorsomorphin [PMID 27188386]; doxorubicin [PMID 29803840]; ethylparaben [PMID 37690743]; fenofibrate [PMID 25572481, 25596134]; hydrogen peroxide [PMID 18951874, 20044591]; ibuprofen [PMID 11753679]; indometacin [PMID 11753679]; lead(0) [PMID 28903495]; leflunomide [PMID 28988120]; melittin [PMID 22027265]; mercury dibromide [PMID 27188386]; metformin [PMID 29309887].
TNFRSF21 is affected by methotrexate [PMID 21678067]; methylarsonous acid [PMID 20886546]; methylmercury chloride [PMID 23179753, 26272509, 27188386, 28001369]; methylparaben [PMID 24481588]; mono(2-ethylhexyl) phthalate [PMID 36695872]; paclitaxel [PMID 29309887]; paracetamol [PMID 25458485, 29067470, 32479839]; paraquat [PMID 18836921]; perfluorononanoic acid [PMID 32588087]; perfluorooctanoic acid [PMID 26879310]; phenobarbital [PMID 19159669]; phenol [PMID 17547211]; phenylmercury acetate [PMID 26272509, 27188386]; pirinixic acid [PMID 19710929]; potassium chromate [PMID 22714537]; progesterone [PMID 17404688, 20660070, 21795739]; pyrethrins [PMID 35321623]; quercetin [PMID 21632981]; raloxifene hydrochloride [PMID 19059307]; rotenone [PMID 33512557]; silicon dioxide [PMID 25351596]; silver molecular entity [PMID 29703973]; sodium arsenite [PMID 20886546, 36209798]; sulforaphane [PMID 31838189]; tamoxifen [PMID 19059307].
TNFRSF21 is affected by trichostatin A [PMID 24935251, 26272509, 27188386]; troglitazone [PMID 19140230]; tunicamycin [PMID 22378314, 29453283]; valproic acid [PMID 23179753, 25979313, 26272509, 27188386, 28001369, 29501571]; vemurafenib [PMID 27169980]; zoledronic acid [PMID 19036117, 25596134].
TNFRSF21 is in a complex with RORA.